Reaction: NADH + (-)-dehydrodiconiferyl acid + 2 H(+) = (-)-dehydrodiconiferyl aldehyde + NAD(+) + H2O
Mass and charge balanced.
Compounds:
- NADH (MNXM10; chebi:57945), C21H27N7O14P2, charge -2, SMILES NC(=O)C1=CN([C@@H]2O[C@H](COP(=O)([O-])OP(=O)([O-])OC[C@H]3O[C@@H](N4C=NC5=C4N=CN=C5N)[C@H](O)[C@@H]3O)[C@@H](O)[C@H]2O)C=CC1
- (-)-dehydrodiconiferyl acid (MNXM147621; chebi:131932), C20H19O7, charge -1, SMILES COC1=CC([C@@H]2OC3=C(OC)C=C(/C=C/C(=O)[O-])C=C3[C@H]2CO)=CC=C1O
- H(+) (MNXM1; mnx:PROTON), H, charge 1, SMILES [H+]
- (-)-dehydrodiconiferyl aldehyde (MNXM147623; metacycM:CPD-17076), C20H20O6, charge 0, SMILES COC1=CC([C@@H]2OC3=C(C=C(/C=C/C=O)C=C3OC)[C@H]2CO)=CC=C1O
- NAD(+) (MNXM8; chebi:57540), C21H26N7O14P2, charge -1, SMILES NC(=O)C1=CC=C[N+]([C@@H]2O[C@H](COP(=O)([O-])OP(=O)([O-])OC[C@H]3O[C@@H](N4C=NC5=C4N=CN=C5N)[C@H](O)[C@@H]3O)[C@@H](O)[C@H]2O)=C1
- H2O (WATER; mnx:WATER), H2O, charge 0, SMILES [H]O[H]

The same reaction in each source database:
- MetaCyc: (-)-dehydrodiconiferyl aldehyde + NAD+ + H2O => (-)-dehydrodiconiferyl acid + NADH + 2 H+
- ModelSEED: H2O + NAD + (-)-DCA-L = NADH + 2 H+ + (-)-DCA-C

Names: aryl-aldehyde dehydrogenase
EC numbers: 1.2.1.29 (aryl-aldehyde dehydrogenase)
Source identifiers: MetaCyc RXN-15819, ModelSEED rxn41197
MetaNetX MNXR119648
